IL-36R defense response to Gram-negative bacterium (Mouse)
Organism: Mus musculus
Type: Gene Ontology causal activity model
Created with GO AI HUB.
Rebuilt on noctua-dev on 2026-09-29 from the merged go-cam-drop-box file gomodel:gcdb-8d5b70a7-e685-42d8-b89b-b024b5ac57ec (legacy YAML-only submission, see go-cam-drop-box#29); content verified identical.
Gene products: Il1rl2, Il22, Il36g, Il6, Myd88, Rela

Activities:
1. cytokine activity, enabled by Il36g [direct assay: PMID 33087566]
   input: Il1rl2 [PMID 33087566]
   occurs in: extracellular region [GO_REF:0000033]
   part of: cytokine-mediated signaling pathway (part of defense response to Gram-negative bacterium) [PMID 33087566]
   directly positively regulates (+) step 2 (Il1rl2 cytokine receptor activity) [mutant phenotype: PMID 33087566]
2. cytokine receptor activity, enabled by Il1rl2 [mutant phenotype: PMID 33087566]
   input: Myd88 [PMID 33087566]
   occurs in: plasma membrane (part of conventional dendritic cell) [GO_REF:0000033]
   part of: cytokine-mediated signaling pathway (part of defense response to Gram-negative bacterium) [PMID 33087566]
   directly positively regulates (+) step 3 (Myd88 signaling adaptor activity) [mutant phenotype: PMID 33087566]
3. signaling adaptor activity, enabled by Myd88 [mutant phenotype: PMID 33087566]
   occurs in: cytosol (part of conventional dendritic cell) [PMID 16751103]
   part of: canonical NF-kappaB signal transduction (part of cytokine-mediated signaling pathway (part of defense response to Gram-negative bacterium)) [PMID 33087566]
   indirectly positively regulates (+) step 4 (Rela DNA-binding transcription factor activity, RNA polymerase II-specific) [mutant phenotype: PMID 33087566]
4. DNA-binding transcription factor activity, RNA polymerase II-specific, enabled by Rela [direct assay: PMID 33087566]
   input: Il6 [PMID 33087566]
   occurs in: nucleus (part of conventional dendritic cell) [GO_REF:0000033]
   part of: positive regulation of interleukin-6 production (part of cytokine-mediated signaling pathway (part of defense response to Gram-negative bacterium)) [PMID 33087566]
   indirectly positively regulates (+) step 5 (Il6 cytokine activity) [direct assay: PMID 33087566]
5. cytokine activity, enabled by Il6 [direct assay: PMID 33087566]
   occurs in: extracellular region [GO_REF:0000033]
   part of: positive regulation of interleukin-22 production (part of cytokine-mediated signaling pathway (part of defense response to Gram-negative bacterium)) [PMID 33087566]
   is causally upstream of, positive effect (+) step 6 (Il22 cytokine activity) [mutant phenotype: PMID 33087566]
6. cytokine activity, enabled by Il22 [mutant phenotype: PMID 33087566]
   occurs in: extracellular region [GO_REF:0000033]
   part of: cytokine-mediated signaling pathway (part of defense response to Gram-negative bacterium) [PMID 33087566]